# hsa-miR-513a-5p

Organism: Mus musculus
Source: miRTarBase
Content: experimentally tested microRNA to target interactions; genes are those of the organism named

Weak evidence from HITS-CLIP聽, PMID 24038734 (2):
- Osbpl10 (oxysterol binding protein-like 10)
- Pxdn (peroxidasin)
